Organism: Candida albicans SC5314
Source: YEASTRACT+
Targets: 46 genes: 0 with DNA binding evidence, 46 with expression evidence, 0 with both
Sign: positive means that the factor raises the gene's expression

Microarray analysis - wt vs TF mutant (indirect evidence; PMID 15218092). Strain SC5314. Condition: Serum 37oC. Genes negatively regulated (29):
C1_01490W_A, C1_09430W_A, C1_11080W_A, C3_05510W_A, SEC63, ECE1, FRP2, FTR1, GAL1, GFA1, HGT13, IDP2, KRR1, MTS1, PET9, PGA16, PGA54, PMT1, POT1, POX1-3, RPL42, RPS12, RPS30, RPS6A, RTS1,
SEC26, SHM2, SPC2, TUB2

Microarray analysis - wt vs TF mutant (indirect evidence; PMID 15218092). Strain SC5314. Condition: Control. Genes negatively regulated (1):
C1_11850W_A

Microarray analysis - wt vs TF mutant (indirect evidence; PMID 15218092). Strain SC5314. Condition: Control. Genes positively regulated (8):
C1_12800W_A, C2_02230C_A, C4_05820W_A, C6_02560W_A, GLX3, KRE9, RAD18, RCT1

Microarray analysis - wt vs TF mutant (indirect evidence; PMID 15218092). Strain SC5314. Condition: Serum 37oC. Genes positively regulated (8):
HSH49, C5_03460C_A, C6_03370W_A, C7_02080W_A, RBR2, STF2, TRX2, XYL2

Regulon: EFH1 regulon
Systematic name: C2_06340W_A
Product: KilA-N domain-containing transcriptional regulator EFH1
